Reaction: UDP + H(+) + soyasapogenol-E-3-O-beta-D-glucoside = UDP-alpha-D-glucose + soyasapogenol E
Mass and charge balanced.
Compounds:
- UDP (MNXM1102128; chebi:58223), C9H11N2O12P2, charge -3, SMILES O=C1C=CN([C@@H]2O[C@H](COP(=O)([O-])OP(=O)([O-])[O-])[C@@H](O)[C@H]2O)C(=O)N1
- H(+) (MNXM1; mnx:PROTON), H, charge 1, SMILES [H+]
- soyasapogenol-E-3-O-beta-D-glucoside (MNXM82517; metacycM:CPD-9492), C36H58O8, charge 0, SMILES CC1(C)CC(=O)[C@]2(C)CC[C@]3(C)C(=CC[C@@H]4[C@@]5(C)CC[C@H](O[C@@H]6O[C@H](CO)[C@@H](O)[C@H](O)[C@H]6O)[C@](C)(CO)[C@@H]5CC[C@]43C)[C@@H]2C1
- UDP-alpha-D-glucose (MNXM1364019; chebi:58885), C15H22N2O17P2, charge -2, SMILES O=C1C=CN([C@@H]2O[C@H](COP(=O)([O-])OP(=O)([O-])O[C@H]3O[C@H](CO)[C@@H](O)[C@H](O)[C@H]3O)[C@@H](O)[C@H]2O)C(=O)N1
- soyasapogenol E (MNXM739133; chebi:62444), C30H48O3, charge 0, SMILES CC1(C)CC(=O)[C@]2(C)CC[C@]3(C)C(=CC[C@@H]4[C@@]5(C)CC[C@H](O)[C@](C)(CO)[C@@H]5CC[C@]43C)[C@@H]2C1

The same reaction in each source database:
- MetaCyc: UDP-alpha-D-glucose + soyasapogenol E => soyasapogenol-E-3-O-beta-D-glucoside + UDP + H+
- ModelSEED: UDP-glucose + Soyasapogenol E = UDP + 3-Glc-soyasapogenol E

Names: RXN-9038.c.metaexp.CPD-12575_CPD-9492
EC numbers: 2.4.1; 2.4.1.-
Source identifiers: MetaCyc RXN-9038, ModelSEED rxn37402
MetaNetX MNXR144107
